iCstr1116FB23 (BioModels MODEL2304270004): Atrazine degradation
Organism: Corynebacterium striatum
2 reactions and 1 gene.

1. Urea carboxylase, EC 6.3.4.6
   ATP + Bicarbonate + Urea <-> ADP + Allophanate + H+ + Phosphate  (default)

2. Allophanate hydrolase, EC 3.5.1.54
   Allophanate + H2O + 3 H+ -> 2 CO2 + 2 Ammonium  (default)
   Genes: I6I73_04545